Complex: High-throughput cluster 142
Organism: Saccharomyces cerevisiae S288C
Source: YHTP2008, clusters from affinity purification and mass spectrometry

Subunits:
1. MET12
2. MET13
3. YML082W